Compound: 7-(Acetyloxy)-3-(3-pyridinyl)-2H-1-benzopyran-2-one
KEGG compound C15048

Properties
  Formula: C16H11NO4
  Exact mass: 281.0688
  Mol weight: 281.2628

Cross-references
  PubChem: 17396045
  ChEBI: 79568
  NIKKAJI: J2.791.770D
